OSU-HDAC42 compound
Homo sapiens, Comparative Toxicogenomics Database, MeSH C529674

OSU-HDAC42 compound results in increased expression of protein:
- CDKN1A (PMID 20962572)

OSU-HDAC42 compound results in increased phosphorylation of protein:
- EIF2A (PMID 20962572)

OSU-HDAC42 compound results in increased expression of protein modified form:
- MAP1LC3B (PMID 20962572)

OSU-HDAC42 compound results in decreased phosphorylation of protein:
- MTOR (PMID 20962572)

Effects on cell and tissue processes:
- OSU-HDAC42 compound results in increased autophagy, in Hepatocytes, Cell Line, Tumor (PMID 20962572)
